S-methyl benzo(1,2,3)thiadiazole-7-carbothioate
Rattus norvegicus, Comparative Toxicogenomics Database, MeSH C099403

S-methyl benzo(1,2,3)thiadiazole-7-carbothioate results in decreased activity of protein:
- Tpo (PMID 26884060)
